Biosynthesis of prymnesin-1 in Prymnesium parvum 12B1

Organism: Prymnesium parvum 12B1 (NCBI taxon 97485)
Biosynthetic class: PKS, Type I (ketide length 112)
Locus: PRJNA807128. Evidence linking the locus to the compound: Correlation of genomic and metabolomic data [doi:10.1101/2024.01.29.577497]
Annotation: completeness partial, quality high, entry retired (Invalid locus information PRJNA807128).

Compounds
prymnesin-1: C107H154Cl3NO44, 2261.8909 Da; SMILES OC(C(CC(O[C@@]1([H])[C@H](O)[C@@H](O)[C@@H](O)CO1)C(O[C@@]2([H])O[C@H](CO)[C@@H](O)[C@H]2O)C(O)C[C@@]3([H])O[C@]([H])([C@H]([C@@H]([C@@H]3O)O)O)[C@@]4([H])O[C@@]5([C@@]([H])([C@H]([C@H]4O)O)O[C@](CC5)([C@@]6([H])O[C@]7([C@H](C[C@@](O[C@@]7(C[C@H]6O)[H])([C@](O[C@]8([H])[C@]([H])(O[C@@]([C@@](O[C@@]9%10[H])([H])CC[C@@]9(O[C@]([C@@]%11([H])O[C@]%12([C@H](C[C@]%13(O[C@]%14(C[C@]%15(O[C@@](/C=C/C=C/C[C@H](C/C=C/C=C/C#CCCC#C/C=C/Cl)N)(CC[C@@]%15(O[C@@]%14(C[C@@]%13(O[C@@]%12(CC%11)[H])[H])[H])[H])[H])[H])[H])[H])O)[H])([C@@H](C%10)C)[H])[H])(C[C@@H]8O)[H])C%16)([H])[C@H]%16O)[H])Cl)[H])[H])[H])O)C(C(C([C@H](CC#CC#C)Cl)O)O)O[C@@]%17([H])[C@H](O)[C@@H](O)[C@@](C(CO)O)([H])O%17; bioactivity: hemolytic, other; structure evidence: MS/MS [doi:10.1101/2024.01.29.577497]

References: doi:10.1101/2024.01.29.577497, doi:10.1021/ja991740e